Pathway figure: Activation of the growth hormone receptor and its signal transduction
Paper: Post-Receptor Inhibitors of the GHR-JAK2-STAT Pathway in the Growth Hormone Signal Transduction. Maciej Wójcik, et al. Int J Mol Sci. 2018 Jul;19(7):1843. PMC6073700, F1
Possible Homo sapiens genes, matched automatically to the figure's text: ECD, JAK2, STAT3

Caption: Activation of the growth hormone receptor and its signal transduction. Growth hormone (GH) binds to and activates its dimerized receptor (GHR). The activation leads to JAK2 binding via N-terminal 4.1, Ezrin, Radixin, Moesin (FERM) domain to Box 1 motif of the GHR and subsequently to phosphorylation of the intracellular tyrosine residues. The phosphotyrosines provide sites for binding of the various target signaling proteins including STATs, which in consequence leads to their phosphorylation. STATs are present in the cellular cytoplasm mostly in dimerized form. After phosphorylation STATs translocate into the nucleus where these transcriptional activators bind to appropriate promoter regions on DNA, which results in the transcription of gene or a set of genes. Box 1—proline-rich domain; ECD—extracellular domain; FERM—N-terminal 4.1, Ezrin, Radixin, Moesin domain; ICD—intracellular domain; JAK2—Janus kinase 2; P—phosphorylation marker; STAT—signal transducer and activator of transcription; TMD—transmembrane domain.
